MIR184 (microRNA 184)
Signalling relations curated in SPIKE. Organism: Homo sapiens.

- Downstream: MIR184 inhibits (-) AKT2. Luciferase activity assay [Foley 2010, PMID 20409325]
- Downstream: MIR184 inhibits (-) NFATC2. Luciferase activity assay [Weitzel 2009, PMID 19286996]